Ddx21: innate immunity interactions
Curated in InnateDB. Organism: Mus musculus.

Eed physically associates with Ddx21 (physical association). coimmunoprecipitation, stem cell, embryo, PMID 24457600